Relations of Homo sapiens FFAR4 in PhosphoSitePlus, through Pathway Commons

FFAR4 has its phosphorylation controlled by GRK1 [PMID 24412271, 24817122]; PRKCA [PMID 24412271, 24817122].